microRNA: hsa-miR-3678-5p
Species: Homo sapiens
Database: miRTarBase
Content: experimentally tested microRNA to target interactions; genes are those of the organism named

Weak evidence from HITS-CLIP, PMID 23824327 (2):
- DNMBP (dynamin binding protein)
- ATP6AP1L (ATPase H+ transporting accessory protein 1 like (pseudogene))

Weak evidence from PAR-CLIP, PMID 20371350 (1):
- AKT2 (AKT serine/threonine kinase 2)

Weak evidence from PAR-CLIP, PMID 22012620 (1):
ADIPOR2

Weak evidence from PAR-CLIP, PMID 26701625 (1):
- RPL13A (ribosomal protein L13a)
